Klf4: innate immunity interactions
Curated in InnateDB. Organism: Mus musculus.

Klf4 interacts with Hmgb1 (transcriptional regulation; Hmgb1 dna). electrophoretic mobility supershift assay, macrophage, ascites, PMID 18197146
Klf4 physically interacts with Ctnnb1 (physical interaction). coimmunoprecipitation, intestine, PMID 16507986
STAT1 interacts with Klf4 (physical association; Klf4 dna). electrophoretic mobility supershift assay, epithelial cell, colonic adenocarcinoma cell line, PMID 12441126; unspecified method, PMID 12441126